A drug group

[Class]
- Anti-inflammatory
- DG01985  Disease modifying anti-rheumatic drug (DMARD)
- DG02020  JAK inhibitor
- Metabolizing enzyme substrate
- DG01644  CYP2D6 substrate
- DG01633  CYP3A/CYP3A4 substrate
- DG02913  CYP3A4 substrate

The drug group described above: Upadacitinib
KEGG drug group DG02829

[Members]
- D10994  Upadacitinib (USAN/INN)
- D10995  Upadacitinib tartrate (USAN)
- D11048  Upadacitinib hydrate (JAN)  <JP/US>

[Comment]
- ATC code: L04AF03
